CYP1A1 (cytochrome P450, family 1, subfamily A, polypeptide 1)
Signalling relations curated in SPIKE. Organism: Homo sapiens.

- Interacts with: CYB5A (IP) [PMID 16189514]